Organism: Rattus norvegicus
Source: CORUM 5.0

Subunits:
1. Pex12
2. Pex14
3. Pex2
4. Pex5

Complex: Pex2-Pex5-Pex12-Pex14 complex